White-opaque switching in C
Genetic and environmental control of parasexual reproduction in the pathogenic Candida species. Chengjun Cao, et al. Microbiol Mol Biol Rev. 2025 Dec 18;89(4). PMC12713413, F5

White-opaque switching in C. albicans is regulated by multiple environmental factors and signal transduction pathways. The cAMP/PKA, MAPK, pH sensing, Hog1, and Vps21 signaling pathways converge on the regulation of the WOR1 master regulator of white-opaque switching. In MTLa/α strains, transcriptional regulators Efg1, Rfg1, Brg1, Sfl2, and a1-α2 repress the expression of WOR1. Arrows indicate activating effects, and lines with bars indicate inhibiting effects

Candidate Homo sapiens genes, from OCR of the figure and alias matching: TPK1, CAMP
